fstl1a (ZFIN:ZDB-GENE-030131-4148)
GO-CAM causal activity model. Organism: Danio rerio.

Annotated activities:
- fstl1a acts causally upstream of or within notochord cell differentiation [genetic interaction: PMID 18948415]
- fstl1a acts causally upstream of or within regulation of BMP signaling pathway [genetic interaction: PMID 18948415]
- fstl1a acts causally upstream of or within notochord development [genetic interaction: PMID 18948415]
Other statements:
- fstl1a (located in extracellular region) [direct assay: PMID 11748832]